ewsr1a (ZFIN:ZDB-GENE-030131-2317)
Organism: Danio rerio
Type: Gene Ontology causal activity model

Annotated activities:
- ewsr1a has chromatin binding [PMID 25617839]
- ewsr1a acts causally upstream of or within mitotic spindle midzone assembly [PMID 27557633]
- ewsr1a acts causally upstream of or within central nervous system neuron development [PMID 17912356]
- ewsr1a acts causally upstream of or within mitotic cell cycle [PMID 17912356]
- ewsr1a acts causally upstream of or within regulation of mitotic nuclear division [PMID 27557633]
- ewsr1a acts causally upstream of or within regulation of chondrocyte hypertrophy [PMID 25617839]
- ewsr1a has protein binding; input sox9a [PMID 25617839]